Relations of Homo sapiens MST1P2 in Comparative Toxicogenomics Database, through Pathway Commons

MST1P2 is affected by 17beta-estradiol [PMID 31614463]; N,N-diethyl-m-toluamide [PMID 28991164]; acrylamide [PMID 32763439]; bisphenol A [PMID 30903817]; cadmium atom [PMID 24376830]; capecitabine [PMID 36183961]; cisplatin [PMID 27392435]; fipronil [PMID 28991164]; paracetamol [PMID 29067470]; perfluorooctane-1-sulfonic acid [PMID 27153767]; prothioconazole [PMID 35048155]; valproic acid [PMID 29154799].